Organism: Homo sapiens
Source: Almen2009, classes

Members (8):
- COX4I1, COX4I2, COX6A1, COX6A2, COX6C, COX8A, COX8C, MT-CO2

Category: 1.9.3